Pyridoxal 5'-phosphate biosynthesis in Natranaerobius thermophilus (strain ATCC BAA-1301 / DSM 18059 / JW/NM-WN-LF)

Class: Cofactor biosynthesis

Member: Pyridoxal 5'-phosphate synthase subunit PdxS, gene pdxS (Nther_0012), UniProt B2A2Z7, EC 4.3.3.6
  aldehydo-D-ribose 5-phosphate + D-glyceraldehyde 3-phosphate + L-glutamine = pyridoxal 5'-phosphate + L-glutamate + phosphate + 3 H2O + H(+) [RHEA:31507]
  Function: Catalyzes the formation of pyridoxal 5'-phosphate from ribose 5-phosphate (RBP), glyceraldehyde 3-phosphate (G3P) and ammonia. The ammonia is provided by the PdxT subunit. Can also use ribulose 5-phosphate and dihydroxyacetone phosphate as substrates, resulting from enzyme-catalyzed isomerization of RBP and G3P, respectively.
  Evidence for the pathway: by sequence model
